Reaction: [Protein]-S-(long-chain-acyl)-L-cysteine (MNXM10583) + diphosphate (MNXM11) + AMP (MNXM728294) = ATP (MNXM3) + Higher fatty acid (MNXM726859) + [Protein]-L-cysteine (MNXM73306)
Not balanced or not checked.
Compounds:
- [Protein]-S-(long-chain-acyl)-L-cysteine (MNXM10583; keggC:C03371), C7H9N2O3S*3, charge 0, SMILES [*]CCC(=O)SC[C@H](NC([*])=O)C(=O)N[*]
- diphosphate (MNXM11; chebi:33019), HO7P2, charge -3, SMILES [H]OP(=O)([O-])OP(=O)([O-])[O-]
- AMP (MNXM728294; chebi:456215), C10H12N5O7P, charge -2, SMILES NC1=NC=NC2=C1N=CN2[C@@H]1O[C@H](COP(=O)([O-])[O-])[C@@H](O)[C@H]1O
- ATP (MNXM3; chebi:30616), C10H12N5O13P3, charge -4, SMILES NC1=NC=NC2=C1N=CN2[C@@H]1O[C@H](COP(=O)([O-])OP(=O)([O-])OP(=O)([O-])[O-])[C@@H](O)[C@H]1O
- Higher fatty acid (MNXM726859; seedM:cpd00487), C3H5O2*, charge 0, SMILES [*]CCC(=O)O
- [Protein]-L-cysteine (MNXM73306; keggC:C02743), C4H6N2O2S*2, charge 0, SMILES [*]NC(=O)[C@H](CS)NC([*])=O

The same reaction in each source database:
- ModelSEED: ATP + Higher fatty acid + Protein L-cysteine = PPi + AMP + H+ + Acyl-protein thioester

Names: long-chain-fatty-acid:protein ligase (AMP-forming)

Source identifiers: ModelSEED rxn39295
MetaNetX MNXR182876
